Myorg (MGI:MGI:2140300)
Organism: Mus musculus
Type: Gene Ontology causal activity model

Annotated activities:
- Myorg acts causally upstream of or within skeletal muscle fiber development [mutant phenotype: PMID 19706595]
- Myorg acts causally upstream of or within positive regulation of insulin-like growth factor receptor signaling pathway [mutant phenotype: PMID 19706595]
- Myorg acts causally upstream of or within positive regulation of phosphatidylinositol 3-kinase/protein kinase B signal transduction [mutant phenotype: PMID 19706595]
- Myorg has protein binding; input Igf2 [physical interaction: PMID 19706595]
Other statements:
- Myorg (located in nuclear membrane) [direct assay: PMID 19706595]